MNXR161870: Phospholipid: diacylglycerol acyltransferase (16:0/20:4(5Z,8Z,11Z,14Z)/16:0)

Reaction: 1,2-Diacyl-sn-glycerol(16:0/20:4(5Z,8Z,11Z,14Z)) (MNXM1091516) + Phosphatidylcholine(16:1(9Z)/16:0) (MNXM1093734) = 1-16:1(9Z)-2-lysophosphatidylcholine (MNXM1091650) + Triacylglycerol (16:0/20:4(5Z,8Z,11Z,14Z)/16:0) (MNXM1094179)
Not balanced or not checked.
Compounds:
- 1,2-Diacyl-sn-glycerol(16:0/20:4(5Z,8Z,11Z,14Z)) (MNXM1091516; biggM:12dgr160204n6)
- Phosphatidylcholine(16:1(9Z)/16:0) (MNXM1093734; biggM:pc1619Z160)
- 1-16:1(9Z)-2-lysophosphatidylcholine (MNXM1091650; biggM:1agpc161)
- Triacylglycerol (16:0/20:4(5Z,8Z,11Z,14Z)/16:0) (MNXM1094179; biggM:tag160204n6160)

The same reaction in each source database:
- BiGG PLDAGAT_PALM_ARA_PALM_PC_3_c (Phospholipid: diacylglycerol acyltransferase (16:0/20:4(5Z,8Z,11Z,14Z)/16:0)): 1-16:1(9Z)-2-lysophosphatidylcholine + Triacylglycerol (16:0/20:4(5Z,8Z,11Z,14Z)/16:0) = Phosphatidylcholine(16:1(9Z)/16:0) + 1,2-Diacyl-sn-glycerol(16:0/20:4(5Z,8Z,11Z,14Z))
